hassallidin E biosynthetic gene cluster from Planktothrix serta PCC 8927 (MIBiG BGC0001614)

Organism: Planktothrix serta PCC 8927 (NCBI taxon 671068)
Biosynthetic class: NRPS, Type I
Locus: LT546031.1
Annotation: completeness unknown, quality questionable.

Compounds
- hassallidin E: C64H103N11O24, 1409.7177 Da; SMILES C/C=C1NC(C(NC(C(NC(C(C(OC(C(NC(C(N(C(CNC(C(NC\1=O)CCC(N)=O)=O)=O)C)C(OC2OC(C(C(C2O)O)O)CO)C)=O)CCC(N)=O)=O)C)NC(C(C(O)C)NC(C(C(CCCCCCCCCCCCC)O)O)=O)=O)=O)C(O)C)=O)Cc3ccc(O)cc3)=O

Genes, in cluster order
- hasK (PL8927_110032, CZT62779.1; 439 aa, + strand): major facilitator transporter, involved in Hassallidin biosynthesis. predicted role: transport
- hasF (PL8927_110033, CZT62780.1; 546 aa, + strand): membrane hypothetical protein, involved in Hassallidin biosynthesis
- PL8927_110034 (CZT62781.1; 39 aa, + strand): hypothetical protein
- PL8927_110035 (CZT62782.1; 370 aa, + strand): membrane protein with putative acyltransferase activity
- PL8927_110036 (178 aa, + strand)
- hasO (PL8927_110037, CZT62784.1; 3679 aa, - strand): Non-ribosomal peptide synthase, involved in Hassallidin biosynthesis. predicted role: biosynthetic; domain order NRPS-COM_Nterm - Condensation_DCL - AMP-binding - PCP - Condensation_DCL - AMP-binding - PCP - Epimerization - TIGR01720 - Condensation_DCL - AMP-binding - PCP
- hasN (PL8927_110038, CZT62785.1; 3029 aa, - strand): Non-ribosomal peptide synthase, involved in Hassallidin biosynthesis. predicted role: biosynthetic; domain order Condensation_LCL - AMP-binding - PCP - Epimerization - TIGR01720 - Condensation_DCL - AMP-binding - PCP - Epimerization - TIGR01720
- hasM (PL8927_110039, CZT62786.1; 192 aa, - strand): Aspartyl/asparaginyl beta-hydroxylase family protein, involved in Hassallidin biosynthesis. EC 1.14.11.-
- hasL (PL8927_110040, CZT62787.1; 254 aa, + strand): 3-oxoacyl-(Acyl-carrier-protein) reductase, involved in Hassallidin biosynthesis. predicted role: biosynthetic, additional; domain order PKS_KR; EC 1.1.1.100
- hasT (PL8927_110041, CZT62788.1; 244 aa, + strand): Glycosyltransferase DXD motif-containing protein, involved in Hassallidin biosynthesis
- hasA (PL8927_110042, CZT62789.1; 550 aa, - strand): ABC-type uncharacterized transport system, permease and ATPase components, involved in Hassallidin biosynthesis. predicted role: transport
- hasZ (PL8927_110043, CZT62790.1; 428 aa, + strand): major facilitator superfamily transporter, involved in Hassallidin biosynthesis. predicted role: transport
- hasU (PL8927_110044, CZT62791.1; 76 aa, - strand): conserved hypothetical protein, MbtH-like, involved in Hassallidin biosynthesis. predicted role: biosynthetic, additional
- hasV (PL8927_110045, CZT62792.1; 2148 aa, - strand): non-ribosomal peptide synthase involved in Hassallidin biosynthesis. predicted role: biosynthetic; domain order Condensation_Starter - AMP-binding - PCP - Condensation_DCL - AMP-binding - PCP
- hasB (PL8927_110046, CZT62793.1; 673 aa, - strand): glycosyl hydrolase, involved in Hassallidin biosynthesis. predicted role: biosynthetic, additional; domains Alpha-amylase
- hasY (PL8927_110047, CZT62794.1; 2826 aa, - strand): Non-ribosomal peptide synthase involved in Hassallidin biosynthesis. predicted role: biosynthetic; domain order Condensation_LCL - AMP-binding - nMT - PCP - Condensation_LCL - AMP-binding - PCP - Thioesterase

Assembly line
Modules named Unk have no recorded position, so they may be out of order or listed twice.
Module Unk01 on hasO (NRPS type1): adenylation selecting 2,3-dihydroxyhexadecanoic acid [Structure-based inference; Mass spectrometry; Sequence-based prediction]
Module Unk02 on hasO (NRPS type1): adenylation selecting threonine [Structure-based inference; Mass spectrometry; Sequence-based prediction]
Module Unk03 on hasO (NRPS type1): adenylation selecting threonine [Structure-based inference; Mass spectrometry; Sequence-based prediction]
Module Unk04 on hasN (NRPS type1): adenylation selecting threonine [Structure-based inference; Mass spectrometry; Sequence-based prediction]
Module Unk05 on hasN (NRPS type1): adenylation selecting tyrosine [Structure-based inference; Mass spectrometry; Sequence-based prediction]
Module Unk06 on hasV (NRPS type1): adenylation selecting threonine [Structure-based inference; Mass spectrometry; Sequence-based prediction]
Module Unk07 on hasV (NRPS type1): adenylation selecting glutamine [Structure-based inference; Mass spectrometry; Sequence-based prediction]
Module Unk08 on hasY (NRPS type1): adenylation selecting glycine [Structure-based inference; Mass spectrometry; Sequence-based prediction]
Module Unk09 on hasY (NRPS type1): adenylation selecting threonine [Structure-based inference; Mass spectrometry; Sequence-based prediction]

References: PMID 28489343